Pathway figure: Key Role of Peroxisomes in Follicular Growth, Oocyte Maturation, Ovulation, and Steroid Biosynthesis
Paper: The Key Role of Peroxisomes in Follicular Growth, Oocyte Maturation, Ovulation, and Steroid Biosynthesis. Shan Wang, et al. Oxid Med Cell Longev. 2022;2022:7982344. PMC8831076, F3

Caption: Possible mechanism of peroxisomal regulation during steroidogenesis. According to the literature, the steroidogenic pathway is disturbed under peroxisomal-deficient conditions. The underlying mechanism may at least partly involve inhibition of the rate-limiting enzyme StAR. Excessive oxidative stress caused by peroxisomal deficiency can directly lead to the inhibition of steroid synthesis; moreover, the mitochondrial membrane potential is disturbed under peroxisomal-deficient conditions, which deteriorates StAR-mediated cholesterol transport. The specific molecular mechanism of StAR inhibition needs to be clarified in the future. Additionally, the lipid structure and lipid composition of the cell membrane are closely related to the activity of adenylyl cyclase (AC) and G protein-coupled receptor signalling. We hypothesize that peroxisomes may be involved in upstream cell signalling for hormone production by regulating the membrane composition of steroidogenic cells. Red line stands for “inhibit” while black line means “promote.”
